AHCY activity, DNA damage and the regulation of the cell cycle in hepatocellular carcinoma cells
Knock-down of AHCY and depletion of adenosine induces DNA damage and cell cycle arrest. Lucija Belužić, et al. Sci Rep. 2018;8:14012. PMC6143609, F6

The proposed model that connects AHCY activity, DNA damage and the regulation of the cell cycle through adenosine levels in hepatocellular carcinoma cells. Left: General schematic representation of proposed model: lowered AHCY activity causes adenosine depletion, stalling of replication forks and subsequent DNA damage, which activates various signalling pathways and causes cell cycle arrest in the G1/S checkpoint. Strong and sudden lowering of the AHCY activity causes immediate proliferation changes in cancer cells; however, mild inactivation of AHCY would cause chronic stress for liver cells and thus contribute to adult onset liver disease, such as hepatocellular carcinoma as observed in the latest case of AHCY deficiency. Right: A detailed overview of how adenosine depletion could cause replication fork stalling through misbalance of the dNTP pool due to lower dATP levels, and subsequent impairment of adequate rates of DNA synthesis and progression of the replication forks. Treatment with hydroxyurea, although following another pathway, facilitates a similar and well-described effect through the disturbance of the balance of the total dNTP pool.
